microRNA: hsa-miR-301a-3p
Species: Homo sapiens
Database: miRTarBase
Content: experimentally tested microRNA to target interactions; genes are those of the organism named

Repressed targets with strong evidence (17):
- BCL2L11 (BCL2 like 11): Luciferase reporter assay, Western blot (site GGCUUCCUUUACGUUUUGCACUG, GGCUUCCUUUACGUUUUAAAAUG ); PMID 22628193
- BTG1 (BTG anti-proliferation factor 1): HITS-CLIP, luciferasereporterassay, westernblotting, qrt-pcr (site AUCUCGCAGGGGAAUUUGCACUA); PMID 33760119
- CDC14A (cell division cycle 14A): qRT-PCR, Western blot; PMID 27323075
- CIP2A (cellular inhibitor of PP2A): Luciferase reporter assay, Western blotting, Microarray, Immunoprecipitaion (IP), RNA-seq, qRT-PCR; PMID 31762806
- FOXO3 (forkhead box O3): Luciferase reporter assay, Western blotting, qRT-PCR, RNA-seq, In situ hybridization, RNA pull down assay (site GCCGAGAUCAUGCCAGUGCACUC); PMID 38630149
- FXR1 (FMR1 autosomal homolog 1): Luciferase reporter assay, Western blotting, Northern blotting, Immunoprecipitaion (IP), RNA-seq, qRT-PCR; PMID 31940341
- MAP3K5 (mitogen-activated protein kinase kinase kinase 5): Luciferase reporter assay, qRT-PCR, Western blot; PMID 27775615
- MEOX2 (mesenchyme homeobox 2): Luciferase reporter assay (site UGUGUUUGCUUUUGCUUGCACUG, GGUAUUUGCUUUUGCUUGCACUG); Luciferase reporter assay, qRT-PCR, Western blot (site UGUGUUUGCUUUUGCUUGCACUG); PMID 20470754, 22373864
- NKRF (NFKB repressing factor): Luciferase reporter assay, Microarray, qRT-PCR, Western blot (site TGTTTGACAATAAATTGTGCTG, TGTTTGACAATAACGGCATGAG); Luciferase reporter assay, Microarray, qRT-PCR, Western blot, Other, rna-seq; PMID 21113131, 32468020
- PRKAA1 (protein kinase AMP-activated catalytic subunit alpha 1): PAR-CLIP, HITS-CLIP, luciferasereporterassay, westernblotting, qrt-pcr (site GUUUUAUUUUGAAAAUAUUUAAAUAUUGCACUUCU); PMID 32463461
- PTEN (phosphatase and tensin homolog): Luciferase reporter assay, qRT-PCR, Western blot; Luciferase reporter assay (site UGGUUCACAUCCUACCCCUUUGCACUU, UGGAACUGUACGAUCCCCUAACGUGAC); Luciferase reporter assay, Microarray, qRT-PCR, Western blot (site UUGCACU); Luciferase reporter assay, qRT-PCR, Western blot, rna-seq; PMID 24315818, 26837847, 27230112, 26846737, 32606927
- RUNX3 (RUNX family transcription factor 3): Luciferase reporter assay, qRT-PCR, Western blot (site gggUGGAAACUGCUUUGCACUA); PMID 23338485
- SERPINE1 (serpin family E member 1): Luciferase reporter assay (site acattgccatcactcttgtactg, acattgccatcactctggcaata); PMID 21175428
- SMAD4 (SMAD family member 4): Luciferase reporter assay (site GAUUUUUUUUUUCUUUUGCACUU); Luciferase reporter assay, qRT-PCR, Western blot (site GGTTGGGCCAGACAGTTGCACTC, GGTTGGGCCAGACAGGCTTCTGC); Luciferase reporter assay; PMID 23393589, 26019136, 26640587
- SNIP1 (Smad nuclear interacting protein 1): Luciferase reporter assay, qRT-PCR; PMID 26338824
- TIMP2 (TIMP metallopeptidase inhibitor 2): Luciferase reporter assay; PMID 26464662
- UVRAG (UV radiation resistance associated): Luciferase reporter assay (site GAAAAUUGAGUUGCACU, GAAAAUUGAGUAGGAGU); PMID 26990571

Weak evidence from CLASH, PMID 23622248 (21):
- C1QBP (complement C1q binding protein)
- CAD (carbamoyl-phosphate synthetase 2, aspartate transcarbamylase, and dihydroorotase)
- CCND2 (cyclin D2)
- CCT8 (chaperonin containing TCP1 subunit 8)
- CEP192 (centrosomal protein 192)
- CYBRD1 (cytochrome b reductase 1)
- GAK (cyclin G associated kinase)
- HYCC1 (hyccin PI4KA lipid kinase complex subunit 1)
- KDELR2 (KDEL endoplasmic reticulum protein retention receptor 2)
- KIFBP (kinesin family binding protein)
- LONRF1 (LON peptidase N-terminal domain and ring finger 1)
- NSD3 (nuclear receptor binding SET domain protein 3)
- NUCKS1 (nuclear casein kinase and cyclin dependent kinase substrate 1)
- PHAX (phosphorylated adaptor for RNA export)
- POMP (proteasome maturation protein)
- PPIB (peptidylprolyl isomerase B)
- RERE (arginine-glutamic acid dipeptide repeats)
- RPL18A (ribosomal protein L18a)
- TMED5 (transmembrane p24 trafficking protein 5)
- TUBB4B (tubulin beta 4B class IVb)
- YTHDF1 (YTH N6-methyladenosine RNA binding protein F1)

Weak evidence from HITS-CLIP, PMID 19536157 (15):
C3orf18, CDCA4, CHERP, DTX4, FAM114A1, FKTN, IFNLR1, IGF2R, KBTBD6, KLRD1, MED8, MOCS2, RFXAP, RNF125, TMTC1

Weak evidence from HITS-CLIP, PMID 21572407 (1):
- THAP6 (THAP domain containing 6)

Weak evidence from HITS-CLIP, PMID 23313552 (5):
CEMIP2, JARID2, PRPF4, RUNDC1, ZNF529

Weak evidence from HITS-CLIP, PMID 23824327 (68):
- IRF1 (interferon regulatory factor 1)
- ROMO1 (reactive oxygen species modulator 1)
- PDP2 (pyruvate dehydrogenase phosphatase catalytic subunit 2)
- SMTNL2 (smoothelin like 2)
- NFE2L1 (NFE2 like bZIP transcription factor 1)
- AGO3 (argonaute RISC catalytic component 3)
- SLC38A9 (solute carrier family 38 member 9)
- RBM23 (RNA binding motif protein 23)
- TMCO1 (transmembrane and coiled-coil domains 1)
- ANKRD9 (ankyrin repeat domain 9)
- RFC2 (replication factor C subunit 2)
- SLC35E2B (solute carrier family 35 member E2B)
- BMERB1 (bMERB domain containing 1)
- GPR82 (G protein-coupled receptor 82)
- MYH11 (myosin heavy chain 11)
- NIP7 (nucleolar pre-rRNA processing protein NIP7)
- FIG4 (FIG4 phosphoinositide 5-phosphatase)
- ADM2 (adrenomedullin 2)
- CINP (cyclin dependent kinase 2 interacting protein)
- SNTB2 (syntrophin beta 2)
- SF3A1 (splicing factor 3a subunit 1)
- CYP20A1 (cytochrome P450 family 20 subfamily A member 1)
- SLC31A1 (solute carrier family 31 member 1)
- S1PR2 (sphingosine-1-phosphate receptor 2)
- F2RL1 (F2R like trypsin receptor 1)
- SLC35E3 (solute carrier family 35 member E3)
- CDK4 (cyclin dependent kinase 4)
- ODF4 (outer dense fiber of sperm tails 4)
- MASTL (microtubule associated serine/threonine kinase like)
- PRR23A (proline rich 23A)
- OMD (osteomodulin)
- XIAP (X-linked inhibitor of apoptosis)
- USP32 (ubiquitin specific peptidase 32)
- NOM1 (nucleolar protein with MIF4G domain 1)
- WDR31 (WD repeat domain 31)
- FAM217B (family with sequence similarity 217 member B)
- DUSP18 (dual specificity phosphatase 18)
- SSTR2 (somatostatin receptor 2)
- RPS15A (ribosomal protein S15a)
- PIGG (phosphatidylinositol glycan anchor biosynthesis class G (EMM blood group))
- IL23R (interleukin 23 receptor)
- KDELR1 (KDEL endoplasmic reticulum protein retention receptor 1)
- TASL (TLR adaptor interacting with endolysosomal SLC15A4)
- PSMB5 (proteasome 20S subunit beta 5)
- LILRA2 (leukocyte immunoglobulin like receptor A2)
- ZNF431 (zinc finger protein 431)
- C4orf36 (chromosome 4 open reading frame 36)
- NAA50 (N-alpha-acetyltransferase 50, NatE catalytic subunit)
- POLR2D (RNA polymerase II subunit D)
- MED18 (mediator complex subunit 18)
- FLYWCH2 (FLYWCH family member 2)
- PTGR2 (prostaglandin reductase 2)
- GP2 (glycoprotein 2)
- FAM120AOS (family with sequence similarity 120 member A opposite strand)
- CCR6 (C-C motif chemokine receptor 6)
- RAB11FIP1 (RAB11 family interacting protein 1)
- CYB5D1 (cytochrome b5 domain containing 1)
- TERF2 (telomeric repeat binding factor 2)
- NARS1 (asparaginyl-tRNA synthetase 1)
- RBM27 (RNA binding motif protein 27)
- ATF7IP (activating transcription factor 7 interacting protein)
- ACP6 (acid phosphatase 6, lysophosphatidic)
- NF2 (NF2, moesin-ezrin-radixin like (MERLIN) tumor suppressor)
- ZBTB8A (zinc finger and BTB domain containing 8A)
- PLEKHS1 (pleckstrin homology domain containing S1)
- PLA2G12A (phospholipase A2 group XIIA)
- ARL17B (ARF like GTPase 17B)
- NKAP (NFKB activating protein)

Weak evidence from HITS-CLIP, PMID 27418678 (2):
POFUT4, RNF149

Weak evidence from PAR-CLIP, HITS-CLIP, PMID 21572407 (2):
- POP7 (POP7 ribonuclease P/MRP subunit)
- ACSL4 (acyl-CoA synthetase long chain family member 4)

Weak evidence from PAR-CLIP, PMID 20371350 (20):
- ABCD2 (ATP binding cassette subfamily D member 2)
- CCDC137 (coiled-coil domain containing 137)
- CDK2AP2 (cyclin dependent kinase 2 associated protein 2)
- CEP43 (centrosomal protein 43)
- DCUN1D3 (defective in cullin neddylation 1 domain containing 3)
- DLC1 (DLC1 Rho GTPase activating protein)
- HPRT1 (hypoxanthine phosphoribosyltransferase 1)
- IGFBP5 (insulin like growth factor binding protein 5)
- KCNB1 (potassium voltage-gated channel subfamily B member 1)
- KLHL21 (kelch like family member 21)
- MYLIP (myosin regulatory light chain interacting protein)
- NPTX1 (neuronal pentraxin 1)
- PRRG4 (proline rich and Gla domain 4)
- RACGAP1 (Rac GTPase activating protein 1)
- RNF11 (ring finger protein 11)
- RO60 (Ro60, Y RNA binding protein)
- SRSF2 (serine and arginine rich splicing factor 2)
- ZBTB18 (zinc finger and BTB domain containing 18)
- ZNF107 (zinc finger protein 107)
- ZNF678 (zinc finger protein 678)

Weak evidence from PAR-CLIP, PMID 21572407 (73):
- ACBD5 (acyl-CoA binding domain containing 5)
- ACVR1 (activin A receptor type 1)
- AKIRIN2 (akirin 2)
- ARHGAP12 (Rho GTPase activating protein 12)
- ARHGEF26 (Rho guanine nucleotide exchange factor 26)
- ASB16 (ankyrin repeat and SOCS box containing 16)
- BMP3 (bone morphogenetic protein 3)
- BRWD1 (bromodomain and WD repeat domain containing 1)
- CBY1 (chibby 1, beta catenin antagonist)
- CCT6A (chaperonin containing TCP1 subunit 6A)
- CDC50A (cell division cycle 50 P4-ATPase accessory subunit A)
- CEP55 (centrosomal protein 55)
- CERCAM (cerebral endothelial cell adhesion molecule)
- CFL2 (cofilin 2)
- CHEK2 (checkpoint kinase 2)
- CHIC1 (cysteine rich hydrophobic domain 1)
- DAD1 (defender against cell death 1)
- DAPK1 (death associated protein kinase 1)
- DEPDC1 (DEP domain containing 1)
- DYNC1LI2 (dynein cytoplasmic 1 light intermediate chain 2)
- EGLN3 (egl-9 family hypoxia inducible factor 3)
- ENPP4 (ectonucleotide pyrophosphatase/phosphodiesterase 4)
- ENPP5 (ectonucleotide pyrophosphatase/phosphodiesterase family member 5)
- FBXO28 (F-box protein 28)
- GNPTAB (N-acetylglucosamine-1-phosphate transferase subunits alpha and beta)
- HOXA5 (homeobox A5)
- HOXB3 (homeobox B3)
- HOXD11 (homeobox D11)
- IER3IP1 (immediate early response 3 interacting protein 1)
- IPMK (inositol polyphosphate multikinase)
- JMY (junction mediating and regulatory protein, p53 cofactor)
- LCLAT1 (lysocardiolipin acyltransferase 1)
- LIPA (lipase A, lysosomal acid type)
- MAVS (mitochondrial antiviral signaling protein)
- MB21D2 (Mab-21 domain containing 2)
- MBNL3 (muscleblind like splicing regulator 3)
- MCC (MCC regulator of Wnt signaling pathway)
- MFF (mitochondrial fission factor)
- MLEC (malectin)
- MSMO1 (methylsterol monooxygenase 1)
- OTUD3 (OTU deubiquitinase 3)
- PHAF1 (phagophore assembly factor 1)
- POGZ (pogo transposable element derived with ZNF domain)
- PPP1R14C (protein phosphatase 1 regulatory inhibitor subunit 14C)
- PPP6R3 (protein phosphatase 6 regulatory subunit 3)
- PRUNE2 (prune homolog 2 with BCH domain)
- PTPRG (protein tyrosine phosphatase receptor type G)
- PURG (purine rich element binding protein G)
- RAB34 (RAB34, member RAS oncogene family)
- RBM43 (RNA binding motif protein 43)
- RDH11 (retinol dehydrogenase 11)
- RLIM (ring finger protein, LIM domain interacting)
- RPF2 (ribosome production factor 2 homolog)
- RPS6KA5 (ribosomal protein S6 kinase A5)
- SAMD8 (sterile alpha motif domain containing 8)
- SATB2 (SATB homeobox 2)
- SEC23B (SEC23 homolog B, COPII component)
- SFTPA1 (surfactant protein A1)
- SMOC1 (SPARC related modular calcium binding 1)
- SUN2 (Sad1 and UNC84 domain containing 2)
- TCF7L2 (transcription factor 7 like 2)
- TENT2 (terminal nucleotidyltransferase 2)
- TRIM4 (tripartite motif containing 4)
- TRPC3 (transient receptor potential cation channel subfamily C member 3)
- TSPAN3 (tetraspanin 3)
- UBE2D2 (ubiquitin conjugating enzyme E2 D2)
- USP13 (ubiquitin specific peptidase 13)
- VPS37A (VPS37A subunit of ESCRT-I)
- WASL (WASP like actin nucleation promoting factor)
- WIPF2 (WAS/WASL interacting protein family member 2)
- ZIC5 (Zic family zinc finger 5)
- ZNF224 (zinc finger protein 224)
- ZNF620 (zinc finger protein 620)

Weak evidence from PAR-CLIP, PMID 22012620 (26):
- ADARB2 (adenosine deaminase RNA specific B2 (inactive))
- ATMIN (ATM interactor)
- ATP6V1C1 (ATPase H+ transporting V1 subunit C1)
- CLCN3 (Cl-/H+ antiporter 3)
- CLEC12B (C-type lectin domain family 12 member B)
- COX20 (cytochrome c oxidase assembly factor COX20)
- CUL3 (cullin 3)
- DPYSL2 (dihydropyrimidinase like 2)
- DSTYK (dual serine/threonine and tyrosine protein kinase)
- ERBIN (erbb2 interacting protein)
- HABP4 (hyaluronan binding protein 4)
- HADHB (hydroxyacyl-CoA dehydrogenase trifunctional multienzyme complex subunit beta)
- KREMEN1 (kringle containing transmembrane protein 1)
- LDLR (low density lipoprotein receptor)
- LEFTY1 (left-right determination factor 1)
- MBNL1 (muscleblind like splicing regulator 1)
- PAFAH1B2 (platelet activating factor acetylhydrolase 1b catalytic subunit 2)
- PEX13 (peroxisomal biogenesis factor 13)
- PIGA (phosphatidylinositol glycan anchor biosynthesis class A)
- RAG1 (recombination activating 1)
- RFX7 (regulatory factor X7)
- RPRD2 (regulation of nuclear pre-mRNA domain containing 2)
- SALL3 (spalt like transcription factor 3)
- SLC12A7 (solute carrier family 12 member 7)
- TGFBR2 (transforming growth factor beta receptor 2)
- TRIM71 (tripartite motif containing 71)

Weak evidence from PAR-CLIP, PMID 22100165 (5):
CDADC1, CDK19, PRNP, UQCRB, WNK3

Weak evidence from PAR-CLIP, PMID 22291592 (2):
NUS1, SNX5

Weak evidence from PAR-CLIP, PMID 23446348 (34):
- ATP6V0D1 (ATPase H+ transporting V0 subunit d1)
- CALM2 (calmodulin 2)
- CEP170 (centrosomal protein 170)
- CLIC4 (CLIC family member 4)
- GRB10 (growth factor receptor bound protein 10)
- KLHL36 (kelch like family member 36)
- LMLN (leishmanolysin like peptidase)
- LZIC (leucine zipper and CTNNBIP1 domain containing)
- MSANTD4 (Myb/SANT DNA binding domain containing 4 with coiled-coils)
- MTPN (myotrophin)
- NABP1 (nucleic acid binding protein 1)
- NACC2 (NACC family member 2)
- NCAPD2 (non-SMC condensin I complex subunit D2)
- NIPA1 (NIPA magnesium transporter 1)
- PARP1 (poly(ADP-ribose) polymerase 1)
- PHF12 (PHD finger protein 12)
- POLR1B (RNA polymerase I subunit B)
- PPIG (peptidylprolyl isomerase G)
- QKI (QKI, KH domain containing RNA binding)
- RAN (RAN, member RAS oncogene family)
- RBM20 (RNA binding motif protein 20)
- RFT1 (RFT1 glycolipid translocator homolog)
- RRAGD (Ras related GTP binding D)
- SLC46A1 (solute carrier family 46 member 1)
- SPART (spartin)
- UBBP4 (ubiquitin B pseudogene 4)
- UBE2D3 (ubiquitin conjugating enzyme E2 D3)
- UBN2 (ubinuclein 2)
- VPS37B (VPS37B subunit of ESCRT-I)
- ZNF154 (zinc finger protein 154)
- ZNF317 (zinc finger protein 317)
- ZNF354B (zinc finger protein 354B)
- ZNF417 (zinc finger protein 417)
- ZNF711 (ZFX family zinc finger ZNF711)

Weak evidence from PAR-CLIP, PMID 23592263 (63):
FOXQ1, COX10, ZNF24, CCNA2, TMOD3, STX6, GPRC5A, ANKRD50, ZFYVE26, CNOT4, SLC38A2, SOX4, MMGT1, BTBD3, STX16, TNRC6B, FZD6, SECISBP2L, SERINC3, PNRC1, GMFB, PDZD11, ZBTB7B, ATP6V1B2, DICER1,
HBP1, NFIB, ZFYVE9, MRPL52, CAPRIN2, BTF3L4, EDN1, RAB5B, DLG5, SNTB1, KCTD10, ELL2, SNAPIN, RAB14, TAOK1, KLF6, PXK, PPP6R1, PDRG1, HSPA8, MAP3K9, KIF13A, TNFRSF10B, ZNF800, TPP1,
EOGT, YY1, SIK1, TNRC6A, ARHGAP1, UBB, G6PC1, NKAPD1, OSBP, MIGA2, THRA, BLCAP, RPS27A

Weak evidence from PAR-CLIP, PMID 24398324 (20):
MAPK1, GALNT4, NRBF2, MID1IP1, MAPRE3, POC1B-GALNT4, KIAA1191, ZNF12, MAP7, TRIM37, ZBTB4, TXNIP, ESR1, ZMAT3, STARD13, PTPN4, PPP1R15B, CAMSAP2, CLIP1, PLEKHF2

Weak evidence from PAR-CLIP, PMID 26701625 (7):
CSNK2A1, DCBLD2, DDX6, EREG, SEC16A, UBC, ZBTB7A

Weak evidence from PAR-CLIP, PMID 27292025 (16):
- ABCG8 (ATP binding cassette subfamily G member 8)
- ARL6IP1 (ARL6 interacting reticulophagy regulator 1)
- ARSA (arylsulfatase A)
- ATP6V0E1 (ATPase H+ transporting V0 subunit e1)
- GPR161 (G protein-coupled receptor 161)
- GPR75 (G protein-coupled receptor 75)
- GRSF1 (G-rich RNA sequence binding factor 1)
- IFITM1 (interferon induced transmembrane protein 1)
- MAPKAPK5 (MAPK activated protein kinase 5)
- MREG (melanoregulin)
- ORC1 (origin recognition complex subunit 1)
- PRPF38A (pre-mRNA processing factor 38A)
- QSOX1 (quiescin sulfhydryl oxidase 1)
- SIGLEC9 (sialic acid binding Ig like lectin 9)
- SLC10A3 (solute carrier family 10 member 3)
- TIMM50 (translocase of inner mitochondrial membrane 50)
